Pathway figure: Fundamental mechanisms of the stem cell regulation in land plants: lesson from shoot apical cells in bryophytes
Paper: Fundamental mechanisms of the stem cell regulation in land plants: lesson from shoot apical cells in bryophytes. Yuki Hata, et al. Plant Mol Biol. 2021;107(4-5):213-225. PMC8648652, F3

Caption: A comparison of the regulatory mechanism for stem cell control between angiosperms and mosses. In the angiosperm shoot apical meristem (SAM), the WUSCHEL-CLAVATA (WUS-CLV) signaling module plays a central role in stem cell maintenance. WUS is directly promoted by cytokinin signaling, and cytokinin biosynthesis is under the control of Class I KNOX (KNOXI). Auxin triggers organ differentiation but it also acts synergistically with cytokinin through suppression of type-A ARR (A-ARR) by Monopterous (MP). In addition, auxin controls expression of APETALA2/Ethylene Responsive Factor (AP2/ER) transcription factors such as AINTEGMENTA/PLETHORA (AIL/PLT), which are involved in pluripotency of the stem cell. Outside the stem cells, ASYMMETRIC LEAVES1 (AS1) and ASYMMETRIC LEAVES2 (AS2) recruit the Polycomb Repressive Complex (PRC) and stably repress KNOXI expression. On the other hand, in mosses, the WUS-CLV signaling module does not exist. However, cytokinin promotes stem cell fate and CLV represses it through an unknown pathway, as in angiosperms. It is likely that type-B ARR (B-ARR) works under the cytokinin pathway although remains to be determined. Auxin is also important for organogenesis, and a synergistic pathway with cytokinin and stem cell regulation through an AP2/ERF transcription factor is probably conserved. Furthermore, repression of meristematic genes by the PRC (PpLHP1/PpFIE) outside the stem cells is also a shared feature between mosses and angiosperms, although the mechanism of PRC recruitment and the target genes to be repressed are unknown
